Biological Roles of Ornithine Aminotransferase (OAT) in Plant Stress Tolerance: Present Progress and Future Perspectives
Biological Roles of Ornithine Aminotransferase (OAT) in Plant Stress Tolerance: Present Progress and Future Perspectives. Alia Anwar, et al. Int J Mol Sci. 2018 Nov;19(11):3681. PMC6274847, F4a

Model for the activation of stress-related genes under different stress environments in plants. There are two groups of stresses: (A) abiotic and (B) biotic. This diagram shows the up-regulation and down-regulation of the OAT, pyrroline-5-carboxylate dehydrogenase (P5CDH), pyrroline-5-carboxylate synthase (P5CS), pyrroline-5-carboxylate reductase (P5CR), and Pro dehydrogenase (ProDH) enzymes under different stress conditions. Red indicates up-regulation, blue indicates down-regulation, and the thickness of each arrow shows the extent of up- or down-regulation. Yellow dots indicate Pro, which accumulates either in the cytosol or chloroplast depending on the nature of stress. Dotted red lines show activation of P5CR mediated Pro biosynthesis while dotted black lines show normal interacellular transportation of P5C/GSA. In A1 and A2, down-regulation of ProDH1 results in Pro accumulation during drought and salinity stress. During drought stress, all Pro biosynthesis enzymes are up-regulated and the catabolic pathway is down-regulated to favor Pro biosynthesis. During salinity stress, P5CDH is down-regulated and OAT is up-regulated to increase Pro biosynthesis. In A3 when exogenous Pro is supplied all stress-related genes are up-regulated. In B1 and B2, increased Pro catabolism due to up-regulation of ProDH causes the production of reactive oxygen species (ROS), thus activating defense mechanisms during avirulent and non-host pathogen resistance. In B3, induction of P5CDH expression by virulent pathogens prevents pyrroline-5-carboxylate (P5C) accumulation in mitochondria, and activation of the ProDH gene results in moderate levels of Pro accumulation, reducing cell death during infection. Additionally, OAT expression is increased during non-host pathogen resistance, causing increased production of ROS, which in turn activates the hypersensitive response and other defense responses. PCD: programmed cell death.

Possible Homo sapiens genes, matched automatically to the figure's text: PYCR1, ALDH18A1, OAT, PRODH
